Organism: Mus musculus

Receptors in cell-cell communication lists:
1. [this ligand]+Il7r+Tslp: listed by LIANA mouse consensus
2. Il7r (Interleukin-7 receptor subunit alpha): listed by NicheNet v1; predicted

Ligand: Crlf2
Protein name: Cytokine receptor-like factor 2